Large1, Gpr179 mouse PMID:22865473
Organism: Mus musculus
Type: Gene Ontology causal activity model
Gene products: Gpr179, Large1

Activities:
1. activity of Large1 [mutant phenotype: PMID 22865473]
   is causally upstream of or within response to light stimulus [mutant phenotype: PMID 22865473]
2. activity of Gpr179 [mutant phenotype: PMID 22865473]
   is causally upstream of or within response to light stimulus [mutant phenotype: PMID 22865473]